Proposed model for the interaction of ROP-1 with components of the  dauer formation pathway
ROP-1, an RNA quality-control pathway component, affects  Caenorhabditis elegans dauer formation. Jean-Claude Labbé, et al. Proc Natl Acad Sci U S A. 2000 Nov 21;97(24):13233-13238. PMC27208, F3

Proposed model for the interaction of ROP-1 with components of the dauer formation pathway. ROP-1 modulates the activity of components in both the daf-2 and daf-7 pathways to influence dauer formation signaling. Favorable growth conditions allow a signal from daf-2 (and maybe also daf-7) to activate an aspartic proteinase. This proteinase in turn catalyses the processing of ROP-1, which relieves its influence on both signaling pathways. This processing allows ROP-1 to perform another set of activities, possibly also related to RNA degradation as part of its RNA quality control function(s).

Candidate Caenorhabditis elegans genes, from OCR of the figure and alias matching: daf-2, rop-1, daf-7
